POLR2J: pathway-derived functional interactions
Reactome functional interaction network. Organism: Homo sapiens.

- POLR2J acts on [catalysis, same complex, shared input] ACIN1, AQR, BCAS2, BUD13, BUD31, C9ORF78, CACTIN, CASC3, CCAR1, CCDC12, CDC40, CDC5L, CHERP, CRNKL1, CTNNBL1, CWC15, CWC22, CWC25, CWC27, DDX41, DDX42, DDX46, DHX16, DHX35, DHX38, DHX8, DNAJC8, EIF4A3, ELL2, ELL3, FAM32A, FAM50A, GPATCH1, GPKOW, GTF2A1, GTF2A2, GTF2B, GTF2E1, GTF2E2, HSPA8, ICE1, ICE2, INTS1, INTS10, INTS11, INTS12, INTS13, INTS14, INTS2, INTS3, INTS4, INTS5, INTS6, INTS7, INTS8, INTS9, ISY1, LENG1, MAGOH, MAGOHB, MFAP1, NABP1, NABP2, NKAP, NSRP1, PHF5A, PLRG1, PNN, PPIE, PPIG, PPIL1, PPIL2, PPIL3, PPIL4, PPP1R8, PPWD1, PRCC, PRKRIP1, PRPF18, PRPF19, PRPF38A, PUF60, RBM17, RBM22, RBM5, RBM8A, RBMX2, RNF113A, RNPS1, RPS27A, SAP18, SDE2, SF3A1, SF3A2, SF3A3, SF3B1, SF3B2, SF3B3, SF3B4, SF3B5, SF3B6, SLU7, SMNDC1, SNIP1, SNRPA1, SNRPB2, SNRPN, SNW1, STEEP1, SYF2, TAF1, TAF10, TAF11, TAF12, TAF13, TAF15, TAF1L, TAF2, TAF3, TAF4, TAF4B, TAF5, TAF6, TAF7, TAF9, TAF9B, TBP, TCERG1, U2SURP, UBA52, UBB, UBC, UBL5, UPF3B, WBP4, WDR70, XAB2, YJU2, ZC3H8, ZMAT2, ZNF830.
- POLR2J acts on [catalysis, shared input] CWF19L2, GCFC2, TFIP11.
- POLR2J acts on and is acted on by [activation, catalysis, same complex, shared input] ELL.
- POLR2J acts on and is acted on by [catalysis, same complex, same reaction, shared input] POLR2A, POLR2B, POLR2C, POLR2D, POLR2E, POLR2F, POLR2G, POLR2H, POLR2I, POLR2K, POLR2L.
- POLR2J acts on and is acted on by [catalysis, same complex, shared input] CCNH, CDK7, DHX15, ERCC2, ERCC3, GTF2F1, GTF2F2, GTF2H1, GTF2H2, GTF2H3, GTF2H4, GTF2H5, MNAT1, PQBP1, SNRPB, SNRPD1, SNRPD2, SNRPD3, SNRPE, SNRPF, SNRPG, WBP11.
- POLR2J acts on and is inhibited (-) by [activation, inhibition, same complex, same reaction, shared input] EGR2.
- POLR2J acts on and is inhibited (-) by [activation, inhibition] HOXB3.
- POLR2J is acted on by [activation, same complex, shared input] SUPT4H1, SUPT5H.
- POLR2J is acted on by [activation, same complex] PCF11.
- POLR2J is acted on by [activation] HOXA1, MYBL1, SSU72.
- POLR2J is acted on by [catalysis, same complex, same reaction, shared input] ASH2L, DPY30, KDM6A, KMT2C, KMT2D, NCOA6, PAGR1, PAXIP1, RBBP5, WDR5.
- POLR2J is acted on by [catalysis, same complex, shared input] CCNK, CCNT1, CCNT2, CDK9, CTDP1.
- POLR2J is acted on by [catalysis] LIG1, LIG3, METTL14, METTL3, WTAP, XRCC1.
- POLR2J is functionally linked, without direction, to [activation, inhibition, same complex, shared input] ESRP1, ESRP2, HNRNPA1, HNRNPF, HNRNPH1, HNRNPM, PTBP1, RBFOX2, TIA1, TIAL1.
- POLR2J is functionally linked, without direction, to [same complex, same reaction, shared input] EP300, H3C1, H3C15, HOXB1, MEIS1, NCOA3, PBX1, PKNOX1, RARA, RARG, RXRA.
- POLR2J is functionally linked, without direction, to [same complex, shared input] AFF4, AGO1, AGO2, ALYREF, CDC73, CDK12, CREBBP, CTCF, CTR9, CUL4A, CUL4B, DDB1, DDX23, DDX39B, DDX5, DHX9, EAF1, EAF2, EFTUD2, ELOA, ELOA2, ELOB, ELOC, ERCC1, ERCC4, ERCC5, ERCC6, ERCC8, ESR1, FUS, HNRNPA2B1, HNRNPA3, HNRNPC, HNRNPD, HNRNPH2, HNRNPK, HNRNPL, HNRNPR, HNRNPU, HTATSF1, IK, IWS1, LEO1, LSM2, LSM3, LSM4, LSM5, LSM6, LSM7, LSM8, LUC7L3, MAFB, MLLT1, MLLT3, MTREX, NCBP1, NCBP2, NELFA, NELFB, NELFCD, NELFE, PAF1, PAX6, PCBP1, PCBP2, PCNA, PDCD7, PHAX, POLD1, POLD2, POLD3, POLD4, POLK, POU2F1, POU2F2, PPIH, PRP4K, PRPF3, PRPF31, PRPF4, PRPF40A, PRPF6, PRPF8, RARB, RBM10, RBM25, RBM39, RBM42, RBM7, RBMX, RBX1, RFC1, RFC2, RFC3, RFC4, RFC5, RNGTT, RNMT, RNPC3, RPA1, RPA2, RPA3, RPAP2, RPRD1A, RPRD1B, RPRD2, RTF1, SART1, SF1, SKIC8, SMU1, SNAPC1, SNAPC2, SNAPC3, SNAPC4, SNAPC5, SNRNP200, SNRNP25, SNRNP27, SNRNP35, SNRNP40, SNRNP48, SNRNP70, SNRPA, SNRPC, SNU13, SP1, SRRM1, SRRM2, SRRT, SRSF1, SRSF10, SRSF11, SRSF12, SRSF2, SRSF3, SRSF4, SRSF5, SRSF6, SRSF7, SRSF8, SRSF9, SSRP1, SUGP1, SUPT16H, SUPT6H, TAF8, TCEA1, TRA2B, TXNL4A.
- POLR2J is functionally linked, without direction, to [same complex, shared input] U2AF1, U2AF1L4, U2AF2, USP39, USP7, UVSSA, XPA, YBX1, YY1, ZCRB1, ZMAT5, ZNF143, ZRSR2.
- POLR2J is functionally linked, without direction, to [same complex] CD2BP2, CLP1, CPSF1, CPSF2, CPSF3, CPSF4, CPSF6, CPSF7, CSTF1, CSTF2, CSTF2T, CSTF3, ELAVL1, ELAVL2, FIP1L1, HNRNPA0, HNRNPUL1, JUN, NUDT21, PABPN1, PAPOLA, SYMPK, WDR33.
- POLR2J is functionally linked, without direction, to [same reaction] CNOT6, CNOT9, PIAS2, ZNF335.
- POLR2J is functionally linked, without direction, to [shared input] AJUBA, COPS2, COPS3, COPS4, COPS5, COPS6, COPS7A, COPS7B, COPS8, EED, EZH2, GPS1, HDAC3, NCOR1, PCGF2, RBBP4, RBBP7, SUZ12.
- POLR2J is inhibited by (-) [inhibition, same complex, same reaction, shared input] H3-3A, H4C1.
- POLR2J is inhibited by (-) [inhibition] ACD, ATRX, DAXX, POT1, TERF1, TERF2, TERF2IP, TINF2.